(11S)-hydroperoxy-(9Z,12Z)-octadecadienoate = (13R)-hydroperoxy-(9Z,11E)-octadecadienoate
Rhea reaction RHEA:51304

Participants:
- (11S)-hydroperoxy-(9Z,12Z)-octadecadienoate [(11S)-11-hydroperoxylinoleate]: CHEBI:57467; formula C18H31O4, charge -1; SMILES CCCCC/C=C\[C@@H](/C=C\CCCCCCCC(=O)[O-])OO
- (13R)-hydroperoxy-(9Z,11E)-octadecadienoate [13(R)-HPODE(1−)]: CHEBI:133985; formula C18H31O4, charge -1; SMILES CCCCC[C@H](/C=C/C=C\CCCCCCCC(=O)[O-])OO
Reaction SMILES (left to right): CCCCC/C=C\[C@@H](/C=C\CCCCCCCC(=O)[O-])OO>>CCCCC[C@H](/C=C/C=C\CCCCCCCC(=O)[O-])OO
Status: approved, chemically balanced.

Literature: PMID:26264916, PMID:9582346
